Arachidonate 15-lipoxygenase B (gene ALOX15B, UniProt O15296, HMDBP00973, locus 17p13.1); also called 15-LOX-2, 15-LOX-B, 15-lipoxygenase 2, Arachidonate 15-lipoxygenase type II

Organism: Homo sapiens
EC: 1.13.11.33, 1.13.11.-
Location: Cytoplasm
General function: Involved in metal ion binding
Specific function: Converts arachidonic acid exclusively to 15S-hydroperoxyeicosatetraenoic acid, while linoleic acid is less well metabolized.
Domains: PLAT (PF01477), Lipoxygenase (PF00305)

Reactions
Arachidonic acid + Oxygen = 15(S)-HPETE (experimental data; R01593)
Arachidonic acid + Oxygen = 8(S)-HPETE (experimental data; R07053)

Pathways
Acetaminophen  Action Pathway (SMP00710); Acetylsalicylic Acid Action Pathway (SMP00083); Antipyrine Action Pathway (SMP00692); Antrafenine Action Pathway (SMP00693); Arachidonic Acid Metabolism (SMP00075); Arachidonic acid metabolism (map00590); Bromfenac Action Pathway (SMP00102); Carprofen Action Pathway (SMP00694); Celecoxib Action Pathway (SMP00096); Diclofenac Action Pathway (SMP00093); Diflunisal Action Pathway (SMP00289); Etodolac Action Pathway (SMP00084); Etoricoxib Action Pathway (SMP00695); Fenoprofen Action Pathway (SMP00696); Flurbiprofen Action Pathway (SMP00697); Ibuprofen Action Pathway (SMP00086); Indomethacin Action Pathway (SMP00104); Ketoprofen Action Pathway (SMP00085); Ketorolac Action Pathway (SMP00098); Leukotriene C4 Synthesis Deficiency (SMP00353); leukotriene D4 biosynthesis; Lornoxicam Action Pathway (SMP00700); Lumiracoxib Action Pathway (SMP00699); Magnesium salicylate Action Pathway (SMP00698); Mefenamic Acid Action Pathway (SMP00109); Meloxicam Action Pathway (SMP00106); Nabumetone Action Pathway (SMP00114); Naproxen Action Pathway (SMP00120); Nepafenac Action Pathway (SMP00702); Oxaprozin Action Pathway (SMP00113); Phenylbutazone Action Pathway (SMP00701); Piroxicam Action Pathway (SMP00077); Rofecoxib Action Pathway (SMP00087); Salicylate-sodium Action Pathway (SMP00708); Salicylic Acid Action Pathway (SMP00709); Salsalate Action Pathway (SMP00707); Serotonergic synapse (map04726); Sulindac Action Pathway (SMP00094); Suprofen Action Pathway (SMP00101); Tenoxicam Action Pathway (SMP00706); Tiaprofenic Acid Action Pathway (SMP00705); Tolmetin Action Pathway (SMP00704); Trisalicylate-choline Action Pathway (SMP00703); Valdecoxib Action Pathway (SMP00116)

Associated metabolites
Arachidonic acid; 8(S)-HPETE; Fe2+; Linoleic acid; Oxygen; 13-L-Hydroperoxylinoleic acid; 15(S)-HPETE; Eicosatetraenoic acid

Gene Ontology
Biological process: fatty acid metabolic process; negative regulation of cell migration; negative regulation of cell proliferation; induction of apoptosis; leukotriene biosynthetic process; negative regulation of cell cycle; negative regulation of growth; prostate gland development; regulation of epithelial cell differentiation
Cellular component: cytoplasm; intracellular
Function: ion binding; cation binding; metal ion binding; binding; catalytic activity; transition metal ion binding; oxidoreductase activity; iron ion binding; oxidoreductase activity, acting on single donors with incorporation of molecular oxygen; oxidoreductase activity, acting on single donors with incorporation of molecular oxygen, incorporation of two atoms of oxygen; lipoxygenase activity
Molecular function: iron ion binding; lipoxygenase activity; arachidonate 15-lipoxygenase activity
Process: metabolic process; cellular metabolic process; organic acid metabolic process; oxoacid metabolic process; carboxylic acid metabolic process; monocarboxylic acid metabolic process; fatty acid metabolic process; oxidation reduction; unsaturated fatty acid metabolic process; icosanoid metabolic process; leukotriene metabolic process

References
PMID 15489334, PMID 9177185, PMID 11350124, PMID 11839751, PMID 10542053